Pathway figure: Kinetic Scheme for the 5-HT1AR and 5-HT2AR mediated MAP kinase activation pathway
Paper: Towards a Quantitative Representation of the Cell Signaling Mechanisms of Hallucinogens: Measurement and Mathematical Modeling of 5-HT1A and 5-HT2A receptor-mediated ERK1/2 Activation. Chiung-wen Chang, et al. Neuropharmacology. ;56(Suppl 1):213-225. PMC2635340, Figure 2
Automatic matches of the figure's words to Homo sapiens gene names (unchecked): PIR, APC, PLAT, CAT

Caption: Kinetic Scheme for the 5-HT1AR and 5-HT2AR mediated MAP kinase activation pathway. See for the corresponding reaction rates and constants. Note that the area in light gray represents the activation of PLC by 5-HT1AR activity, which is cell-type specific and not clearly demonstrated in HEK 293 cells.
